# WASF2
Type: protein
Organism: Homo sapiens
Identifier: Q9Y6W5
Protein name: Actin-binding protein WASF2

Curated causal relations that act on it:
- BAIAP2 (BAR/IMD domain-containing adapter protein 2) up-regulates the activity of WASF2 by binding.
  Evidence (PMID 11130076; Mus musculus, NIH-3T3 cell): Here we demonstrate that IRSp53, a substrate for insulin receptor with unknown function, is the 'missing link' between Rac and WAVE. Activated Rac binds to the amino terminus of IRSp53, and carboxy-terminal Src-homology-3 domain of IRSp53 binds to WAVE to form a trimolecular complex. From studies of ectopic expression, we found that IRSp53 is essential for Rac to induce membrane ruffling, probably because it recruits WAVE, which stimulates actin polymerization mediated by the Arp2/3 complex.
- DTNBP1 (Dysbindin) up-regulates the activity of WASF2 by binding.
  Evidence (PMID 20531346; Rattus norvegicus, hippocampus): Dysbindin-1, WAVE2 and Abi-1 form a complex that regulates dendritic spine formation. Although dysbindin-1, WAVE2 and Abi-1 form a ternary complex, dysbindin-1 promoted the binding of WAVE2 to Abi-1.
- ABL1 (Tyrosine-protein kinase ABL1) up-regulates the activity of WASF2 by phosphorylation at Tyr150 (GKEALKFyTDPSYFF).
  Evidence (PMID 16899465; Homo sapiens): Furthermore, Abl phosphorylates WAVE2 on tyrosine 150, and WAVE2 deficient cells rescued with a Y150F mutant fail to regain their ability to ruffle and form microspikes, unlike cells rescued with wild-type WAVE2. Together, these data show that c-Abl activates WAVE2 via tyrosine phosphorylation to promote actin remodeling in vivo and that Abi-1 forms the crucial link between these two factors.
- CSNK2A1 (Casein kinase II subunit alpha) down-regulates WASF2 by phosphorylation at Ser488 (YSDSEDDsSEFDEDD), Ser497 (EFDEDDWsD), Ser484 (IAVEYSDsEDDSSEF), Ser482 (RRIAVEYsDSEDDSS).
  Evidence (PMID 19012317; Homo sapiens): Here we identify five casein kinase 2 (ck2) phosphorylation sites within the vca domain of wave2, serines 482, 484, 488, 489, and 497. Phosphorylation of these sites is required for a high affinity interaction with the arp2/3 complex;we and show that their mutation to non-phosphorylatable alanine residues inhibits wave2 function in vivo.